# prostatic acid phosphatase
KEGG ortholog K19283
Symbol: ACPP
EC: 3.1.3.2, 3.1.3.5

## Reactions catalysed
- 1-Acyl-sn-glycerol 3-phosphate + H2O <=> 1-Acylglycerol + Orthophosphate (R11527)

## Functional classification
- KEGG Orthology (KO) > Not Included in Pathway or Brite > Unclassified: metabolism > Enzymes with EC numbers
- Enzymes > 3. Hydrolases > 3.1  Acting on ester bonds > 3.1.3  Phosphoric-monoester hydrolases > 3.1.3.2  acid phosphatase
- Enzymes > 3. Hydrolases > 3.1  Acting on ester bonds > 3.1.3  Phosphoric-monoester hydrolases > 3.1.3.5  5'-nucleotidase

## Genes in model organisms
- Homo sapiens (human): ACP3
- Mus musculus (house mouse): Acp3
- Drosophila melanogaster (fruit fly): CG9449, CG9451, CG9452
- Rattus norvegicus (rat): Acp3

## Cross-references
- GO: 0003993 0008253

## References
- Hassan MI et al. Structural and functional analysis of human prostatic acid phosphatase. Expert Rev Anticancer Ther 10:1055-68 (2010) doi:10.1586/era.10.46
